# 10-Hydroxybenzo[a]pyrene
KEGG compound C14565

[Properties]
  Formula: C20H12O
  Exact mass: 268.0888
  Mol weight: 268.3087

[Cross-references]
  CAS: 56892-31-0
  PubChem: 17395565
  ChEBI: 34124
  NIKKAJI: J1.079K
